(R)-mevalonate biosynthesis in Methanosarcina barkeri (strain Fusaro / DSM 804)

Class: Metabolic intermediate biosynthesis

Sub-pathway: (R)-mevalonate from acetyl-CoA
Step 2 of 3: Hydroxymethylglutaryl-CoA synthase, gene Mbar_A0551, UniProt Q46F10, EC 2.3.3.10
  acetoacetyl-CoA + acetyl-CoA + H2O => (3S)-3-hydroxy-3-methylglutaryl-CoA + CoA + H(+) [RHEA:10188]
  Evidence for the pathway: by sequence model
